MNXR203749: reaction in the MetaNetX namespace

Reaction: a 2'-deoxyribose 5'-monophosphate in double-stranded DNA + 1,N(2)-ethenoguanine = a 1,N(2)-etheno-2'-deoxyguanosine in double-stranded DNA + H2O
Not balanced or not checked.

The same reaction in each source database:
- Rhea 83619: a 1,N(2)-etheno-2'-deoxyguanosine in double-stranded DNA + H2O = 1,N(2)-ethenoguanine + a 2'-deoxyribose 5'-monophosphate in double-stranded DNA
